Pathway figure: Viruses manipulate autophagy to promote their replication
Paper: Autophagy and Viral Infection. Jingrong Mao, et al. Autophagy Regulation of Innate Immunity. 2019;1209:55-78. PMC7122562, F3
Text mining of the figure suggests these Homo sapiens genes: MAVS, ARF1, GBF1, IRGM, TUFM, ATG12, TSC2, ATG5, ATG3, UVRAG, STX17, SNAP29, EDEM1
Text mining of the figure suggests these Mus musculus genes: Mavs, Arf1, Gbf1, Tufm, hb, Atg12, Tsc2, Atg5, Atg3, Uvrag, Stx17, Snap29, Edem1

Caption: Viruses manipulate autophagy to promote their replication. Double-membrane vesicles (DMVs), following picornaviral infection, furnish the virus an excellent physical platform for viral RNA assembly and replication. And some picornaviruses, such as PV and coxsackievirus, can spread via extracellular microvesicles (EMVs) in a non-lytic manner between cells. The poliovirus triggered membranes can be specifically induced by the co-expression of two viral proteins, 2BC and 3A. HCV infection prompts the expression of Rubicon and UVRAG, which separately increases and decreases the maturation of autophagosomes. And Rubicon can be triggered by HCV NS4B protein alone. IRGM, known to contribute to autophagy, is localized at the Golgi apparatus and regulates the fragmentation of Golgi membranes in response to HCV infection, resulting in co-localization of Golgi vesicles with replicating HCV. Non-structural viral proteins 2B, 2C and 3A with LC3 and viral structural protein VP1 with Atg5, and LC3 with LAMP-1 co-localize in FMDV-infected cells. DENV stimulates and needs AMPK signaling and AMPK-independent suppression of mTORC1 activity for proviral lipophagy. ZIKV NS4A and NS4B, down-regulate cooperatively the Akt-mTOR pathway and induce cellular dysregulation. ZIKV NS3-mediated cleavage of FAM134B blocks the formation of ER and viral protein enriched autophagosomes, and the reticulophagy pathway further. As for HIV, nondegradative stages of autophagy promote its yields at early stage; HIV Gag-derived proteins bind to and interact with LC3, and autophagy enhances productive Gag processing. And when autophagy progresses to the maturation stages, HIV protein Nef plays as an anti-autophagic maturation factor by the interaction with the autophagy regulatory factor Beclin-1, which protects HIV from degradation. The dual and delicate interaction of HIV with the autophagy pathway enhances viral yields by utilizing the early stages while inhibiting the late stages. SARS-CoV and MHV, activate the formation of DMVs. And MHV utilizes the pathway of EDEMosome formation to generate the DMVs. IAV M2 interacts with LC3 and leads to LC3 re-localization. And a highly pathogenic avian H5N1 strain of IAV is able to block mTOR, activating autophagy. HPIV3 induces incomplete autophagy by blocking autophagosome-lysosome fusion, leading to increased virus production. The viral phosphoprotein binds to SNAP29 and suppresses its interaction with syntaxin17, therefore preventing these two host SNARE proteins from mediating autophagosome-lysome fusion. Matrix protein of HPIV3 shuttles to mitochondria and interacts with TUFM. The interaction between M and the LC3 protein that mediates autophagosome formation. These interactions with both TUFM and LC3 are required for the induction of mitophagy and result in inhibition of the type I interferon response. In RV-infected cells, RV NSP4 co-localized with LC3 in cap-like structures associated with viroplasms. And NSP4 enhances the release of calcium from the ER into the cytoplasm, leading to CaMKK-β signaling to trigger autophagy. HBV HBx maintains interrelationships with PI3KC3 and DAPK, and directly activates Beclin-1 to trigger autophagy. EBV LMP1 up-regulates PERK and the unfolded protein response to drive its own synthesis
